SynGO synapse annotation of Rpl24
Organism: Mus musculus
Type: Gene Ontology causal activity model
Rationale: The supplemental table S1 contains proteins identified in the PSD preparation (Synaptic junctional protein preparation). For proteins coming from datasets derived from PSD (detergent-resistant synaptic junctions) preparations without defined selection / enrichment of the pre- or postsynaptic compartment we cannot assign these proteins to excitatory and/or inhibitory nor to the presynapse or / and postsynapse without further information.. Experimental description: Briefly adult mouse brains (2-16 months, 20 animals, 10 g wet weight) were homogenized ... p. 915

Annotated activities:
1. activity of Rpl24 [cell fractionation, mass spectrometry: PMID 16452087]
   occurs in: synapse (part of brain) [PMID 16452087]

Gene products: Rpl24